Relations of Homo sapiens REELD1 in Comparative Toxicogenomics Database, through Pathway Commons

REELD1 is affected by aristolochic acid A [PMID 33212167].